Organism: Homo sapiens

Receptors in cell-cell communication lists:
1. NPY1R (Neuropeptide Y receptor type 1): listed by Baccin 2019 (via LIANA), CellCall (via LIANA), CellChatDB (via LIANA), CellChatDB v2, CellPhoneDB v5, CellTalkDB, Cellinker (via LIANA), ConnectomeDB2025, EMBRACE (via LIANA), Guide to Pharmacology (via LIANA), HPMR (via LIANA), LIANA consensus, LRdb, NeuronChatDB, NicheNet v1, NicheNet v2, OmniPath ligrecextra, Pavlicev 2017, Qiao 2014, Ramilowski 2015, connectomeDB2020, iTALK; [this ligand] signalling; secreted signaling; KEGG: hsa04080; Signaling by Pro-neuregulin; ligand-receptor; Neuropeptide; secreted ligand; literature supported; stimulation; PMID 9001438, 9549761, 12007534, 7559383, 15966750, 35165283, 23597562, 16189514, 35507650
2. NPY2R (Neuropeptide Y receptor type 2): listed by Baccin 2019 (via LIANA), CellChatDB (via LIANA), CellChatDB v2, CellPhoneDB v5, CellTalkDB, Cellinker (via LIANA), ConnectomeDB2025, EMBRACE (via LIANA), Guide to Pharmacology (via LIANA), HPMR (via LIANA), LIANA consensus, LRdb, NeuronChatDB, NicheNet v1, NicheNet v2, OmniPath ligrecextra, Pavlicev 2017, Ramilowski 2015, connectomeDB2020, iTALK; [this ligand] signalling; secreted signaling; KEGG: hsa04080; Signaling by Pro-neuregulin; ligand-receptor; Neuropeptide; secreted ligand; literature supported; stimulation; PMID 9001438, 9549761, 8632753, 7592910, 7559383, 12007534, 15966750, 36525977, 35507650
3. NPY5R (Neuropeptide Y receptor type 5): listed by Baccin 2019 (via LIANA), CellChatDB (via LIANA), CellChatDB v2, CellPhoneDB v5, CellTalkDB, Cellinker (via LIANA), ConnectomeDB2025, EMBRACE (via LIANA), Guide to Pharmacology (via LIANA), HPMR (via LIANA), LIANA consensus, LRdb, NeuronChatDB, NicheNet v1, NicheNet v2, OmniPath ligrecextra, Pavlicev 2017, Ramilowski 2015, connectomeDB2020, iTALK; [this ligand] signalling; secreted signaling; KEGG: hsa04080; Signaling by Pro-neuregulin; ligand-receptor; Neuropeptide; secreted ligand; literature supported; stimulation; PMID 8824284, 12417094, 12007534, 15966750, 11825645
4. NPY4R (Neuropeptide Y receptor type 4): listed by CellChatDB (via LIANA), CellChatDB v2, CellPhoneDB v5, CellTalkDB, Cellinker (via LIANA), ConnectomeDB2025, Guide to Pharmacology (via LIANA), HPMR (via LIANA), LIANA consensus, LRdb, NicheNet v1, NicheNet v2, OmniPath ligrecextra, Pavlicev 2017, Ramilowski 2015, connectomeDB2020, iTALK; [this ligand] signalling; secreted signaling; KEGG: hsa04080; Signaling by Pro-neuregulin; ligand-receptor; secreted ligand; literature supported; stimulation; PMID 7592911, 7493937, 15966750
5. PRLHR (Prolactin-releasing peptide receptor): listed by Baccin 2019 (via LIANA), CellPhoneDB v5, CellTalkDB, Cellinker (via LIANA), ConnectomeDB2025, Guide to Pharmacology (via LIANA), LIANA consensus, LRdb, NicheNet v1, NicheNet v2, OmniPath ligrecextra, Ramilowski 2015, connectomeDB2020, iTALK; Signaling by Pro-neuregulin; ligand-receptor; secreted ligand; literature supported; inhibition; PMID 15885496
6. NPFFR2 (Neuropeptide FF receptor 2): listed by Baccin 2019 (via LIANA), CellTalkDB, Cellinker (via LIANA), ConnectomeDB2025, LIANA consensus, LRdb, NicheNet v1, NicheNet v2, OmniPath ligrecextra, Ramilowski 2015, connectomeDB2020, iTALK; secreted ligand; literature supported; predicted; PMID 11325787, 12609745
7. FAP (Prolyl endopeptidase FAP): listed by Baccin 2019 (via LIANA), CellTalkDB, Cellinker (via LIANA), EMBRACE (via LIANA), LIANA consensus, LRdb, NicheNet v2, OmniPath ligrecextra, Ramilowski 2015, connectomeDB2020, iTALK; secreted ligand; literature supported; PMID 21314817, 26621486
8. MC4R (Melanocortin receptor 4): listed by Baccin 2019 (via LIANA), CellTalkDB, Cellinker (via LIANA), EMBRACE (via LIANA), LIANA consensus, LRdb, NicheNet v1, NicheNet v2, OmniPath ligrecextra, Ramilowski 2015, iTALK; literature supported; predicted; PMID 26198319, 32196115, 12015205
9. GPR83 (G protein-coupled receptor 83): listed by CellChatDB (via LIANA), CellChatDB v2, Cellinker (via LIANA), ConnectomeDB2025, LIANA consensus, OmniPath ligrecextra; [this ligand] signalling; secreted signaling; KEGG: hsa04080; inferred from the human pair; PMID 17240481
10. ADRA2A (Alpha-2A adrenergic receptor): listed by CellTalkDB, LIANA consensus, LRdb, NicheNet v1, OmniPath ligrecextra; predicted; PMID 32196115
11. GRM7 (Metabotropic glutamate receptor 7): listed by CellTalkDB, LIANA consensus, LRdb, NicheNet v1, OmniPath ligrecextra; predicted; PMID 32196115
12. MTNR1A (Melatonin receptor type 1A): listed by CellTalkDB, LIANA consensus, LRdb, NicheNet v1, OmniPath ligrecextra; predicted; PMID 32196115
13. NPY6R: listed by CellChatDB (via LIANA), CellChatDB v2, LIANA consensus, OmniPath ligrecextra; [this ligand] signalling; secreted signaling; KEGG: hsa04080
14. ADRB2 (Beta-2 adrenergic receptor): listed by CellCall (via LIANA), Cellinker (via LIANA), LIANA consensus
15. DPP4 (Dipeptidyl peptidase 4): listed by CellTalkDB, Cellinker (via LIANA), LIANA consensus; PMID 30759373
16. ADRB1 (Beta-1 adrenergic receptor): listed by Cellinker (via LIANA), LIANA consensus
17. NPY4R2 (Neuropeptide Y receptor type 4-2): listed by NicheNet v2, OmniPath ligrecextra; stimulation
18. ACKR3 (Atypical chemokine receptor 3): listed by NicheNet v1; predicted
19. ADORA1 (Adenosine receptor A1): listed by NicheNet v1; predicted
20. ADORA3 (Adenosine receptor A3): listed by NicheNet v1; predicted
21. ADRA2B (Alpha-2B adrenergic receptor): listed by NicheNet v1; predicted
22. ADRA2C (Alpha-2C adrenergic receptor): listed by NicheNet v1; predicted
23. AGTR2 (Type-2 angiotensin II receptor): listed by NicheNet v1; predicted
24. APLNR (Apelin receptor): listed by NicheNet v1; predicted
25. BDKRB1 (B1 bradykinin receptor): listed by NicheNet v1; predicted
26. BDKRB2 (B2 bradykinin receptor): listed by NicheNet v1; predicted
27. C3AR1 (C3a anaphylatoxin chemotactic receptor): listed by NicheNet v1; predicted
28. C5AR1 (C5a anaphylatoxin chemotactic receptor 1): listed by NicheNet v1; predicted
29. CASR (Extracellular calcium-sensing receptor): listed by NicheNet v1; predicted
30. CCR1 (C-C chemokine receptor type 1): listed by NicheNet v1; predicted
31. CCR10 (C-C chemokine receptor type 10): listed by NicheNet v1; predicted
32. CCR2 (C-C chemokine receptor type 2): listed by NicheNet v1; predicted
33. CCR3 (C-C chemokine receptor type 3): listed by NicheNet v1; predicted
34. CCR4 (C-C chemokine receptor type 4): listed by NicheNet v1; predicted
35. CCR5 (C-C chemokine receptor type 5): listed by NicheNet v1; predicted
36. CCR6 (C-C chemokine receptor type 6): listed by NicheNet v1; predicted
37. CCR7 (C-C chemokine receptor type 7): listed by NicheNet v1; predicted
38. CCR8 (C-C chemokine receptor type 8): listed by NicheNet v1; predicted
39. CCR9 (C-C chemokine receptor type 9): listed by NicheNet v1; predicted
40. CHRM2 (Muscarinic acetylcholine receptor M2): listed by NicheNet v1; predicted
41. CHRM4 (Muscarinic acetylcholine receptor M4): listed by NicheNet v1; predicted
42. CNR1 (Cannabinoid receptor 1): listed by NicheNet v1; predicted
43. CNR2 (Cannabinoid receptor 2): listed by NicheNet v1; predicted
44. CXCR1 (C-X-C chemokine receptor type 1): listed by NicheNet v1; predicted
45. CXCR2 (C-X-C chemokine receptor type 2): listed by NicheNet v1; predicted
46. CXCR3 (C-X-C chemokine receptor type 3): listed by NicheNet v1; predicted
47. CXCR4 (C-X-C chemokine receptor type 4): listed by NicheNet v1; predicted
48. CXCR5 (C-X-C chemokine receptor type 5): listed by NicheNet v1; predicted
49. CXCR6 (C-X-C chemokine receptor type 6): listed by NicheNet v1; predicted
50. DRD2 (Dopamine receptor D2): listed by NicheNet v1; predicted
51. DRD3 (Dopamine receptor D3): listed by NicheNet v1; predicted
52. DRD4 (Dopamine receptor D4): listed by NicheNet v1; predicted
53. FPR1 (N-formyl peptide receptor 1): listed by NicheNet v1; predicted
54. FPR2 (N-formyl peptide receptor 2): listed by NicheNet v1; predicted
55. GABBR1 (Gamma-aminobutyric acid type B receptor subunit 1): listed by NicheNet v1; predicted
56. GABBR2 (Gamma-aminobutyric acid type B receptor subunit 2): listed by NicheNet v1; predicted
57. GALR1 (Galanin receptor type 1): listed by NicheNet v1; predicted
58. GALR2 (Galanin receptor type 2): listed by NicheNet v1; predicted
59. GALR3 (Galanin receptor type 3): listed by NicheNet v1; predicted
60. GPER1 (G protein-coupled estrogen receptor 1): listed by NicheNet v1; predicted
61. GPR17 (Uracil nucleotide/cysteinyl leukotriene receptor): listed by NicheNet v1; predicted
62. GPR18 (N-arachidonyl glycine receptor): listed by NicheNet v1; predicted
63. GPR55 (G protein-coupled receptor 55): listed by NicheNet v1; predicted
64. GRM2 (Metabotropic glutamate receptor 2): listed by NicheNet v1; predicted
65. GRM3 (Metabotropic glutamate receptor 3): listed by NicheNet v1; predicted
66. GRM4 (Metabotropic glutamate receptor 4): listed by NicheNet v1; predicted
67. GRM6 (Metabotropic glutamate receptor 6): listed by NicheNet v1; predicted
68. GRM8 (Metabotropic glutamate receptor 8): listed by NicheNet v1; predicted
69. HCAR1 (Hydroxycarboxylic acid receptor 1): listed by NicheNet v1; predicted
70. HCAR2 (Hydroxycarboxylic acid receptor 2): listed by NicheNet v1; predicted
71. HCAR3 (Hydroxycarboxylic acid receptor 3): listed by NicheNet v1; predicted
72. HCRTR1 (Orexin/Hypocretin receptor type 1): listed by NicheNet v1; predicted
73. HRH3 (Histamine H3 receptor): listed by NicheNet v1; predicted
74. HRH4 (Histamine H4 receptor): listed by NicheNet v1; predicted
75. HTR1A (5-hydroxytryptamine receptor 1A): listed by NicheNet v1; predicted
76. HTR1B (5-hydroxytryptamine receptor 1B): listed by NicheNet v1; predicted
77. HTR1D (5-hydroxytryptamine receptor 1D): listed by NicheNet v1; predicted
78. HTR1F (5-hydroxytryptamine receptor 1F): listed by NicheNet v1; predicted
79. HTR5A (5-hydroxytryptamine receptor 5A): listed by NicheNet v1; predicted
80. LPAR1 (Lysophosphatidic acid receptor 1): listed by NicheNet v1; predicted
81. LPAR2 (Lysophosphatidic acid receptor 2): listed by NicheNet v1; predicted
82. LPAR3 (Lysophosphatidic acid receptor 3): listed by NicheNet v1; predicted
83. LPAR5 (Lysophosphatidic acid receptor 5): listed by NicheNet v1; predicted
84. MCHR1 (Melanin-concentrating hormone receptor 1): listed by NicheNet v1; predicted
85. MTNR1B (Melatonin receptor type 1B): listed by NicheNet v1; predicted
86. NMUR1 (Neuromedin-U receptor 1): listed by NicheNet v1; predicted
87. NMUR2 (Neuromedin-U receptor 2): listed by NicheNet v1; predicted
88. NPBWR1 (Neuropeptides B/W receptor type 1): listed by NicheNet v1; predicted
89. OPRD1 (Delta-type opioid receptor): listed by NicheNet v1; predicted
90. OPRK1 (Kappa-type opioid receptor): listed by NicheNet v1; predicted
91. OPRL1 (Nociceptin receptor): listed by NicheNet v1; predicted
92. OPRM1 (Mu-type opioid receptor): listed by NicheNet v1; predicted
93. OXGR1 (2-oxoglutarate receptor 1): listed by NicheNet v1; predicted
94. P2RY12 (P2Y purinoceptor 12): listed by NicheNet v1; predicted
95. P2RY13 (P2Y purinoceptor 13): listed by NicheNet v1; predicted
96. P2RY14 (P2Y purinoceptor 14): listed by NicheNet v1; predicted
97. P2RY4 (P2Y purinoceptor 4): listed by NicheNet v1; predicted
98. PTGDR2 (Prostaglandin D2 receptor 2): listed by NicheNet v1; predicted
99. PTGER3 (Prostaglandin E2 receptor EP3 subtype): listed by NicheNet v1; predicted
100. RXFP3 (Relaxin-3 receptor 1): listed by NicheNet v1; predicted
101. RXFP4 (Relaxin-3 receptor 2): listed by NicheNet v1; predicted
102. S1PR1 (Sphingosine 1-phosphate receptor 1): listed by NicheNet v1; predicted
103. S1PR2 (Sphingosine 1-phosphate receptor 2): listed by NicheNet v1; predicted
104. S1PR3 (Sphingosine 1-phosphate receptor 3): listed by NicheNet v1; predicted
105. S1PR4 (Sphingosine 1-phosphate receptor 4): listed by NicheNet v1; predicted
106. S1PR5 (Sphingosine 1-phosphate receptor 5): listed by NicheNet v1; predicted
107. SSTR1 (Somatostatin receptor type 1): listed by NicheNet v1; predicted
108. SSTR2 (Somatostatin receptor type 2): listed by NicheNet v1; predicted
109. SSTR3 (Somatostatin receptor type 3): listed by NicheNet v1; predicted
110. SSTR4 (Somatostatin receptor type 4): listed by NicheNet v1; predicted
111. SSTR5 (Somatostatin receptor type 5): listed by NicheNet v1; predicted
112. SUCNR1 (Succinate receptor 1): listed by NicheNet v1; predicted
113. TAS2R1 (Taste receptor type 2 member 1): listed by NicheNet v1; predicted
114. TAS2R10 (Taste receptor type 2 member 10): listed by NicheNet v1; predicted
115. TAS2R13 (Taste receptor type 2 member 13): listed by NicheNet v1; predicted
116. TAS2R14 (Taste receptor type 2 member 14): listed by NicheNet v1; predicted
117. TAS2R16 (Taste receptor type 2 member 16): listed by NicheNet v1; predicted
118. TAS2R3 (Taste receptor type 2 member 3): listed by NicheNet v1; predicted
119. TAS2R31 (Taste receptor type 2 member 31): listed by NicheNet v1; predicted
120. TAS2R38 (Taste receptor type 2 member 38): listed by NicheNet v1; predicted
121. TAS2R39 (Taste receptor type 2 member 39): listed by NicheNet v1; predicted
122. TAS2R4 (Taste receptor type 2 member 4): listed by NicheNet v1; predicted
123. TAS2R40 (Taste receptor type 2 member 40): listed by NicheNet v1; predicted
124. TAS2R41 (Taste receptor type 2 member 41): listed by NicheNet v1; predicted
125. TAS2R46 (Taste receptor type 2 member 46): listed by NicheNet v1; predicted
126. TAS2R60 (Taste receptor type 2 member 60): listed by NicheNet v1; predicted
127. TAS2R7 (Taste receptor type 2 member 7): listed by NicheNet v1; predicted

Ligand: NPY
Protein name: Pro-neuropeptide Y